# C1a-C1b:*-C5a:C5a-C5a
KEGG reaction class RC00326 (atom-type changes at the reaction centre, the different atoms and the matched atoms)

Substrate-product pairs
- Pyruvate / 3-Acylpyruvate
- Acetyl-CoA / 3-Oxo-OPC8-CoA
- Pentan-2-one / Nonane-4,6-dione
- Acetyl-CoA / 3-Oxotetradecanoyl-CoA
- Acetyl-CoA / 3-Oxo-5,6-dehydrosuberyl-CoA
- Pyruvate / 2,4-Diketo-3-deoxy-L-fuconate
- Pyruvate / Maleylpyruvate
- Acetyl-CoA / 7-Methyl-3-oxo-6-octenoyl-CoA
- Acetyl-CoA / (6Z,9Z,12Z,15Z,18Z,21Z)-3-Oxotetracosahexaenoyl-CoA
- Acetyl-CoA / (6Z,9Z,12Z,15Z,18Z)-3-Oxotetracosapentaenoyl-CoA
- Acetyl-CoA / 3-Oxododecanoyl-CoA
- Pyruvate / 3-Fumarylpyruvate
- Acetyl-CoA / 3-Oxo-OPC4-CoA
- Acetyl-CoA / 3-Oxo-OPC6-CoA
- Acetyl-CoA / 3-Oxopimeloyl-CoA
- Acetyl-CoA / 3-Oxodecanoyl-CoA
- Acetyl-CoA / Acetoacetyl-CoA
- Pyruvate / 5-Hydroxy-2,4-dioxopentanoate
- Acetyl-CoA / Benzoylacetyl-CoA
- Acetyl-CoA / 5-Methyl-3-oxo-4-hexenoyl-CoA
- Acetyl-CoA / 3-Oxoacyl-CoA
- Pyruvate / Acetylpyruvate
- Acetyl-CoA / 3-Oxoadipyl-CoA
- Acetoacetate / 4-Fumarylacetoacetate
- Acetyl-CoA / 3-Oxohexanoyl-CoA
- Acetyl-CoA / 3-Oxooctanoyl-CoA
- Acetyl-CoA / 3-Oxopalmitoyl-CoA

Reactions
- 3-Acylpyruvate + H2O <=> Carboxylate + Pyruvate (R00543)
- OPC6-CoA + Acetyl-CoA <=> CoA + 3-Oxo-OPC8-CoA (R07891)
- Nonane-4,6-dione + H2O <=> Pentan-2-one + Butanoic acid (R03781)
- Lauroyl-CoA + Acetyl-CoA <=> CoA + 3-Oxotetradecanoyl-CoA (R03858)
- 3-Oxo-5,6-dehydrosuberyl-CoA + CoA <=> 5-Carboxy-2-pentenoyl-CoA + Acetyl-CoA (R09839)
- 2,4-Diketo-3-deoxy-L-fuconate + H2O <=> (S)-Lactate + Pyruvate (R10691)
- Maleylpyruvate + H2O <=> Maleic acid + Pyruvate (R11257)
- 7-Methyl-3-oxo-6-octenoyl-CoA + CoA <=> 5-Methylhex-4-enoyl-CoA + Acetyl-CoA (R08091)
- (4Z,7Z,10Z,13Z,16Z,19Z)-Docosahexaenoyl-CoA + Acetyl-CoA <=> CoA + (6Z,9Z,12Z,15Z,18Z,21Z)-3-Oxotetracosahexaenoyl-CoA (R07937)
- (4Z,7Z,10Z,13Z,16Z)-Docosapentaenoyl-CoA + Acetyl-CoA <=> CoA + (6Z,9Z,12Z,15Z,18Z)-3-Oxotetracosapentaenoyl-CoA (R07953)
- Decanoyl-CoA + Acetyl-CoA <=> CoA + 3-Oxododecanoyl-CoA (R04742)
- 3-Fumarylpyruvate + H2O <=> Fumarate + Pyruvate (R01085)
- (+)-7-Isojasmonic acid CoA + Acetyl-CoA <=> CoA + 3-Oxo-OPC4-CoA (R07899)
- OPC4-CoA + Acetyl-CoA <=> CoA + 3-Oxo-OPC6-CoA (R07895)
- 3-Oxopimeloyl-CoA + CoA <=> Glutaryl-CoA + Acetyl-CoA (R05586)
- Octanoyl-CoA + Acetyl-CoA <=> CoA + 3-Oxodecanoyl-CoA (R03778)
- 2 Acetyl-CoA <=> CoA + Acetoacetyl-CoA (R00238)
- Glycolate + Pyruvate <=> 5-Hydroxy-2,4-dioxopentanoate + H2O (R01335)
- Benzoylacetyl-CoA + CoA <=> Benzoyl-CoA + Acetyl-CoA (R05506)
- 5-Methyl-3-oxo-4-hexenoyl-CoA + CoA <=> 3-Methylcrotonyl-CoA + Acetyl-CoA (R08095)
- Acyl-CoA + Acetyl-CoA <=> CoA + 3-Oxoacyl-CoA (R00391)
- Acetylpyruvate + H2O <=> Acetate + Pyruvate (R00324)
- Succinyl-CoA + Acetyl-CoA <=> CoA + 3-Oxoadipyl-CoA (R00829)
- Acetoacetate + Fumarate <=> 4-Fumarylacetoacetate + H2O (R01364)
- Acetyl-CoA + Butanoyl-CoA <=> CoA + 3-Oxohexanoyl-CoA (R01177)
- Hexanoyl-CoA + Acetyl-CoA <=> CoA + 3-Oxooctanoyl-CoA (R04747)
- Tetradecanoyl-CoA + Acetyl-CoA <=> CoA + 3-Oxopalmitoyl-CoA (R03991)

Pathways
- Fatty acid elongation (rn00062)
- Fatty acid degradation (rn00071)
- Valine, leucine and isoleucine degradation (rn00280)
- Lysine degradation (rn00310)
- Tyrosine metabolism (rn00350)
- Phenylalanine metabolism (rn00360)
- Benzoate degradation (rn00362)
- Tryptophan metabolism (rn00380)
- Pyruvate metabolism (rn00620)
- Glyoxylate and dicarboxylate metabolism (rn00630)
- Ethylbenzene degradation (rn00642)
- Styrene degradation (rn00643)
- Butanoate metabolism (rn00650)
- Other carbon fixation pathways (rn00720)
- Terpenoid backbone biosynthesis (rn00900)
- Metabolic pathways (rn01100)
- Biosynthesis of secondary metabolites (rn01110)
- Microbial metabolism in diverse environments (rn01120)
- Carbon metabolism (rn01200)
- Fatty acid metabolism (rn01212)
- Degradation of aromatic compounds (rn01220)

Orthologs
- acetyl-CoA C-acetyltransferase [EC:2.3.1.9] (K00626)
- acetyl-CoA acyltransferase [EC:2.3.1.16] (K00632)
- fumarylacetoacetase [EC:3.7.1.2] (K01555)
- acylpyruvate hydrolase [EC:3.7.1.5] (K01557)
- 3-oxo-5,6-didehydrosuberyl-CoA/3-oxoadipyl-CoA thiolase [EC:2.3.1.223 2.3.1.174] (K02615)
- acetyl-CoA acyltransferase 2 [EC:2.3.1.16] (K07508)
- acetyl-CoA acyltransferase [EC:2.3.1.16] (K07509)
- acetyl-CoA acyltransferase 1 [EC:2.3.1.16] (K07513)
- 3-oxoadipyl-CoA thiolase [EC:2.3.1.174] (K07823)
- sterol carrier protein 2 [EC:2.3.1.176] (K08764)
- 2-(1,2-epoxy-1,2-dihydrophenyl)acetyl-CoA isomerase [EC:5.3.3.18] (K15866)
- acylpyruvate hydrolase [EC:3.7.1.5] (K16164)
- fumarylpyruvate hydrolase [EC:3.7.1.20] (K16165)
- fumarylacetoacetate (FAA) hydrolase [EC:3.7.1.2] (K16171)
- 2,4-didehydro-3-deoxy-L-rhamnonate hydrolase [EC:3.7.1.26] (K18336)
- maleylpyruvate hydrolase [EC:3.7.1.23] (K20758)
